# SOP-2-SOR-1 translation repressor complex
Organism: Caenorhabditis elegans
Complex Portal accession: CPX-27471
Also called: SOP-2-SOR-1 PcG-like complex

RNA-binding complex which plays a role in the global repression of Hox genes.

Gene Ontology: RNA binding (GO:0003723); epigenetic regulation of gene expression (GO:0040029); nuclear body (GO:0016604)

Components:
1. sor-1 (Sop-2-related protein 1, UniProt P34619)
2. sop-2 (Polycomb protein sop-2, UniProt Q965H3)

Evidence: physical interaction evidence used in manual assertion (ECO:0000353); intact:EBI-3897186
References: PMID 16501168